# F25H2.6, Protein F25H2.6 (Caenorhabditis elegans)

Lipid-related gene in the LIPID MAPS Proteome Database (LMP007931). Gene ID 172940. UniProt Q93569.

Synonyms: CELE_F25H2.6
Similarity: Contains 1 PH domain.
Similarity: Contains START domain.
GO function: lipid binding (IEA)
Domains: Pleckstrin homology domain; Pleckstrin homology-like domain; START-like domain; START_lipid-bd_dom